EC 6.1.1.3: threonine-tRNA ligase (BRENDA) (part 1 of 6)
Reaction: ATP + L-threonine + tRNAThr = AMP + diphosphate + L-threonyl-tRNAThr
Class: Ligases > Forming carbon-oxygen bonds > Ligases forming aminoacyl-tRNA and related compounds
Synonyms: ApThrRS-1, ApThrRS-2, mitochondrial threonyl-tRNA synthetase, More, Mst1, SfThrRS-1, SfThrRS-2, Synthetase, threonyl-transfer ribonucleate, Thr-tRNA synthetase, Threonine translase, Threonine--tRNA ligase, Threonine-transfer ribonucleate synthetase, Threonyl-ribonucleic synthetase, Threonyl-transfer ribonucleate synthetase, Threonyl-transfer ribonucleic acid synthetase, Threonyl-transfer RNA synthetase, Threonyl-tRNA synthetase, ThrRS, ThrRS1, TRS
BRENDA pathways: threonine metabolism
KEGG pathways: Aminoacyl-tRNA biosynthesis
MetaCyc pathways: tRNA charging

Protein:
- Bos taurus, Rattus norvegicus, Saccharomyces cerevisiae, Aesculus hippocastanum, Escherichia coli, Geobacillus stearothermophilus, Homo sapiens, Mus musculus, Oryctolagus cuniculus, Saccharomyces pastorianus, Thermus thermophilus, Thermus thermophilus HB8 / ATCC 27634 / DSM 579, Cricetulus griseus, Pyrococcus abyssi, Archaeoglobus fulgidus, Halobacterium sp., Helicobacter pylori, Methanocaldococcus jannaschii, Saccharolobus solfataricus, Methanosarcina mazei, Arabidopsis thaliana, Candida albicans, Escherichia coli MG1655, Aeropyrum pernix, Burkholderia thailandensis, Yersinia pestis, Aeropyrum pernix DSM 11879, Haloferax volcanii, Brucella abortus, Mycoplasma capricolum, Oryza sativa Japonica Group [Walker 1983, Arbeeny 1979, Freist 1978, Freist 1995, Ogata 1994, Zheltonosova 1994, Freist 1994, Cruzen 1991, Garber 1990, Nameki 1995, Aoyama 1990, Holley 1961, Aoyama 1973, Yamada 1978, Dignam 1980, Fedorov 1987, Bovee 2003, Nathanson 2000, Caillet 2003, Dwivedi 2004, Ruan 2005, Rigden 2004, Berglund 2009, Minajigi 2011, Minajigi 2010]
- further papers [Su 2011, Ling 2010, Ahmad 2012, Ling 2012a, Teng 2013, Yokozawa 2001, Nagaoka 2002, Ishikura 2000, Ling 2012b, Wei 2017, Li 2016, Zhou 2016, Lin 2021]
- D273-10B; Saccharomyces cerevisiae, Saccharomyces cerevisiae D273-10B [Pape 1985]
- K12, wild-type and borrelidin-resistant mutant; Escherichia coli [Paetz 1973]
- class II enzyme; Escherichia coli [Dock-Bregeon 2000]
- class II enzyme, recombinantly overexpressed and purified enzyme; Escherichia coli [Sankaranarayanan 1999]
- extreme halophilic archaeon; Haloferax volcanii [Nagaoka 2003]
- overproduced in Escherichia coli; Thermus thermophilus [Cura 1995]
- overproducing strain; Escherichia coli, Escherichia coli overproducing [Hennecke 1977]
- parental GAT-cell line and borrelidin-resistant derivative 2000A; Cricetulus griseus [Gerken 1984]
- several creanarchaea including Aeropyrum pernix K1 and Sulfolobus tokodaii strain 7 contain two genes encoding either the catalytic or the editing domain of ThrRS; Aeropyrum pernix, Sulfurisphaera tokodaii [Shimizu 2008]
- several strains, overview, gene thrS; Escherichia coli K-12 [Caillet 2007]
- A2BIM7; Danio rerio [Cao 2016]
- EMB2761 (F4IFC5); Arabidopsis thaliana [Ye 2015]
- MST1 (P07236); Saccharomyces cerevisiae, Saccharomyces cerevisiae ATCC 204508 / S288c [Zhou 2014]
- OsI_37725 (B8BNI5) (cv. N22); Oryza sativa Indica Group [Zhang 2017]
- TARS1 (P26639); Homo sapiens [Teng 2013, Wellman 2014]
- thrS (P0A8M3); Escherichia coli [Sankaranarayanan 2000, Torres-Larios 2002, Ruan 2005, Dock-Bregeon 2004, Zurek 2004, Bushnell 2012, Li 2014, Zhou 2016, Dutta 2018]
- thrS (P0A8M3) (MG1655 and KY2350); Escherichia coli [Wu 2014]
- thrS (Q58597); Methanocaldococcus jannaschii, Methanocaldococcus jannaschii ATCC 43067 [Korencic 2004, Ahmad 2015]
- thrS (Q6KH76); Mesomycoplasma mobile, Mesomycoplasma mobile ATCC 43663 [Zhou 2016]
- thrS (Q8NW68); Staphylococcus aureus [Torres-Larios 2003]
- thrS (Q8U176); Pyrococcus furiosus, Pyrococcus furiosus ATCC 43587 [Ahmad 2015]
- thrS (Q9UZ14); Pyrococcus abyssi [Hussain 2006, Malde 2009, Ahmad 2015]
- thrS-cat (Q9YDW0), thrS2 (Q9YFY3); Aeropyrum pernix [Shimizu 2009]
- thrS-cat (Q9YDW0), thrS2 (Q9YFY3) (thrS-cat (Q9YDW0): isozyme ThrRS-2, K1, extreme thermophilic archaeon; thrS2 (Q9YFY3): isozyme ThrRS-1, K1, extreme thermophilic archaeon); Aeropyrum pernix [Nagaoka 2003]
- thrS-ed (Q980D1); Saccharolobus solfataricus [Korencic 2004]

Reaction and mechanism:
- ATP + L-threonine + tRNAThr = AMP + diphosphate + L-threonyl-tRNAThr (active site structure); Escherichia coli [Sankaranarayanan 2000]
- ATP + L-threonine + tRNAThr = AMP + diphosphate + L-threonyl-tRNAThr (determination of substrate binding sites, catalytic sites, and catalytic mechanism from structure modeling); Methanosarcina mazei [Rigden 2004]
- ATP + L-threonine + tRNAThr = AMP + diphosphate + L-threonyl-tRNAThr (functional mechanism and substrate recognition, editing model, 2 separate active sites for substrate binding, binding of tRNA is more specific than the binding of the amino acid); Escherichia coli [Dock-Bregeon 2000]
- ATP + L-threonine + tRNAThr = AMP + diphosphate + L-threonyl-tRNAThr (induced fit, Trp434 is involved in conformational changes during substrate binding); Escherichia coli [Bovee 2003]
- ATP + L-threonine + tRNAThr = AMP + diphosphate + L-threonyl-tRNAThr (mechanism, active site structure, and substrate recognition method); Escherichia coli [Sankaranarayanan 1999]
- ATP + L-threonine + tRNAThr = AMP + diphosphate + L-threonyl-tRNAThr (reaction mechanism analysis by QM/MM and MM modeling of full length and truncated enzyme, molecular mechanism simulation); Escherichia coli [Zurek 2004]
- ATP + L-threonine + tRNAThr = AMP + diphosphate + L-threonyl-tRNAThr (reaction mechanism and structure-function relationship, modeling, overview); Saccharomyces cerevisiae [Wei 2017]
- ATP + L-threonine + tRNAThr = AMP + diphosphate + L-threonyl-tRNAThr (reaction mechanism and structure-function relationship, overview. Molecular dynamics simulation study of the dynamics of the active site organization during charging step of dimeric ThrRS from Escherichia coli (ecThrRS) bound with ectRNAThr); Escherichia coli [Dutta 2018]
- ATP + L-threonine + tRNAThr = AMP + diphosphate + L-threonyl-tRNAThr (substrate binding and mechanism); Staphylococcus aureus [Torres-Larios 2003]
- ATP + L-threonine + tRNAThr = AMP + diphosphate + L-threonyl-tRNAThr (the catalytic domain is located at the C-terminus of the enzyme); Escherichia coli [Caillet 2003]

Natural substrates and products:
- ScmtThrRS exhibits a tRNA-dependent pre-transfer editing activity that is specific for the tRNAThr2 isoacceptor, whereas tRNAThr1 is unable to stimulate such activity. Editing capability of tRNAThr1 with requirement for the presence of an editing domain; Saccharomyces cerevisiae, Saccharomyces cerevisiae ATCC 204508 / S288c [Zhou 2014]
- a freestanding proofreading domain is required for protein synthesis quality control in archaea; Saccharolobus solfataricus, Methanocaldococcus jannaschii [Korencic 2004]
- aminoacyl-tRNA is channeled in vivo by probably direct transfer to elongation factor I; Cricetulus griseus, Oryctolagus cuniculus [Nathanson 2000]
- interaction of the dual targeting peptide of Thr-tRNA synthetase with the chloroplastic receptor Toc34 in Arabidopsis thaliana as a function of AtToc34 concentration. Mapping the AtToc34 interaction sites in AtThrRS-dTP(2-60), overview; Arabidopsis thaliana [Ye 2015]
- no activity with L-Val, L-Ala, or L-Cys; Saccharomyces cerevisiae [Ling 2012a]
- regulation mechanism, 2 essential steps of regulation are operator recognition and inhibition of ribosome binding performed by different domains of the enzyme; Escherichia coli [Caillet 2003]
- structure-based evolutionary considerations; Methanosarcina mazei [Rigden 2004]
- the enzyme needs to discriminate between threonine, serine, and valine in vivo, mechanism of proofreading of threonyl-tRNA synthetase at atomic resolution, overview; Escherichia coli [Dock-Bregeon 2004]
- ATP + L-isoleucine + tRNAIle -> AMP + diphosphate + L-isoleucyl-tRNAIle (the reaction catalyzed by the enzyme plays an important role in the transport of aminoacylated tRNAs from the nucleus to the cytoplasm); Oryctolagus cuniculus [Nathanson 2000]
- ATP + L-serine + tRNASer -> ? (yeast mitochondrial threonyl-tRNA synthetase MST1 lacks an editing domain and utilizes pre-transfer editing to discriminate against serine. MST1 misactivates serine and edits seryl adenylate (Ser-AMP) in the absence of the cognate tRNA. MST1 hydrolyzes 80% of misactivated Ser-AMP at a rate 4fold higher than that for the cognate threonyl adenylate (Thr-AMP) while releasing 20% of Ser-AMP into the solution.); Saccharomyces cerevisiae [Ling 2012a]
- ATP + L-serine + tRNAThr -> AMP + diphosphate + L-seryl-tRNAThr (reaction of EC 6.1.1.11, mischarging of tRNAThr); Mycoplasma capricolum [Zhou 2016]
- ATP + L-serine + tRNAThr -> AMP + diphosphate + L-seryl-tRNAThr (reaction of EC 6.1.1.11, mischarging of tRNAThr, low activity); Mesomycoplasma mobile, Mesomycoplasma mobile ATCC 43663 [Zhou 2016]
- ATP + L-threonine + tRNA1Thr -> AMP + diphosphate + L-threonyl-tRNA1Thr; Saccharomyces cerevisiae [Ling 2012b]
- ATP + L-threonine + tRNA2Thr -> AMP + diphosphate + L-threonyl-tRNA2Thr; Saccharomyces cerevisiae [Ling 2012b]
- ATP + L-threonine + tRNAThr -> ? (catalyzes the attachment of threonine onto its cognate tRNA molecule, prior to participation of the aminoacylated tRNA in the protein synthesis); Thermus thermophilus [Cura 1995]
- ATP + L-threonine + tRNAThr -> AMP + diphosphate + L-threonyl-tRNAThr; Escherichia coli, Staphylococcus aureus, Haloferax volcanii, Aeropyrum pernix, Pyrococcus abyssi, Arabidopsis thaliana, Saccharomyces cerevisiae, Candida albicans, Escherichia coli MG1655, Yersinia pestis, Burkholderia thailandensis, Homo sapiens, Aeropyrum pernix DSM 11879, Brucella abortus, Mycoplasma capricolum, Mesomycoplasma mobile, Mesomycoplasma mobile ATCC 43663 [Bovee 2003, Dock-Bregeon 2000, Sankaranarayanan 1999, Torres-Larios 2003, Caillet 2003, Sankaranarayanan 2000, Nagaoka 2003, Hussain 2006, Malde 2009, Shimizu 2009, Berglund 2009, Minajigi 2011, Minajigi 2010, Su 2011, Ling 2010, Ahmad 2012, Ling 2012a, Teng 2013, Bushnell 2012, Yokozawa 2001, Ishikura 2000, Ling 2012b, Wei 2017, Li 2014, Wellman 2014]
- ATP + L-threonine + tRNAThr -> AMP + diphosphate + L-threonyl-tRNAThr; further papers [Ye 2015, Li 2016, Zhou 2016, Dutta 2018, Wu 2014]
- ATP + L-threonine + tRNAThr -> AMP + diphosphate + L-threonyl-tRNAThr (regulatory mechanism); Escherichia coli [Torres-Larios 2002]
- ATP + L-threonine + tRNAThr -> AMP + diphosphate + L-threonyl-tRNAThr (the enzyme acts as both an enzyme and a regulator of gene expression, it aminoacylates tRNAThr isoacceptors and binds to its own mRNA, inhibiting its translation, overview); Escherichia coli K-12 [Caillet 2007]
- ATP + L-threonine + tRNAThr -> AMP + diphosphate + L-threonyl-tRNAThr (the reaction catalyzed by the enzyme plays an important role in the transport of aminoacylated tRNAs from the nucleus to the cytoplasm); Cricetulus griseus [Nathanson 2000]
- ATP + L-threonine + tRNAThr <=> AMP + diphosphate + L-threonyl-tRNAThr; Pyrococcus abyssi, Helicobacter pylori, Saccharolobus solfataricus, Methanocaldococcus jannaschii, Archaeoglobus fulgidus, Halobacterium sp., Escherichia coli, Methanosarcina mazei [Dwivedi 2004, Ruan 2005, Dock-Bregeon 2004, Korencic 2004, Rigden 2004, Zurek 2004]
- ATP + L-threonine + tRNAThr1 -> AMP + diphosphate + L-threonyl-tRNAThr1; Saccharomyces cerevisiae, Saccharomyces cerevisiae ATCC 204508 / S288c [Zhou 2014]
- ATP + L-threonine + tRNAThr2 -> AMP + diphosphate + L-threonyl-tRNAThr2; Saccharomyces cerevisiae, Saccharomyces cerevisiae ATCC 204508 / S288c [Zhou 2014]

Substrates and products:
- L-serine is a poor substrate for the wild-type enzyme, the N-terminal enzyme domain is responsible for editing; Saccharolobus solfataricus [Korencic 2004]
- addition of first nucleotide G-1 to tRNAThr1 allows efficient histidylation by histidyl-tRNA synthetase; Saccharomyces cerevisiae [Su 2011]
- enzyme also has a regulatory function by binding the so-called operator site located in the leader of its own mRNA and thereby inhibits translational initiation by competing with ribosome binding; Escherichia coli [Caillet 2003]
- enzyme can interact with high-MW RNAs; Oryctolagus cuniculus [Fedorov 1987]
- in the pre-steady state, asymmetric activation of cognate threonine and noncognate serine is observed in the active sites of dimeric ThrRS, with similar rates of activation. In the absence of tRNA, seryl-adenylate is hydrolyzed 29old faster by the ThrRS catalytic domain than threonyl-adenylate. The rate of seryl transfer to cognate tRNA is only 2fold slower than threonine; Escherichia coli [Minajigi 2010]
- mischarging of the enzyme with noncognate amino acids, overview, post-transfer editing mechanism of the D-aminoacyl-tRNA deacylase-like domain in the archaeal threonyl-tRNA synthetase, mechanistic insights into the removal of noncognate L-serine from tRNAThr, M129 is responsible for enantiomeric selection in DTD, Glu134 is involved in fixing the seryl moiety in the active site, overview; Pyrococcus abyssi [Hussain 2006]
- no activity with L-valine, determination of amino acid activation and discriminating editing mechanism; Escherichia coli [Sankaranarayanan 2000]
- proofreading modules of aminoacyl-tRNA synthetases are responsible for enforcing a high fidelity during translation of the genetic code. They use strategically positioned side chains for specifically targeting incorrect aminoacyl-tRNAs. A unique proofreading module possessing a D-aminoacyl-tRNA deacylase fold does not use side chains for imparting specificity or for catalysis, the two hallmark activities of enzymes; Methanocaldococcus jannaschii, Pyrococcus abyssi, Pyrococcus furiosus, Pyrococcus furiosus ATCC 43587, Methanocaldococcus jannaschii ATCC 43067 [Ahmad 2015]
- residues Gln180 and Gln292 are important in cofactor binding; Saccharomyces cerevisiae [Wei 2017]
- specificity with regard to amino acids, discrimination factors; Saccharomyces cerevisiae [Freist 1994]
- the N-terminal enzyme domain is responsible for editing; Methanocaldococcus jannaschii [Korencic 2004]
- the enzyme examines side chain structures of amino acids in 4 recognition steps. For each step the enzyme uses special distinct structures or conformations of the binding cleft; Saccharomyces cerevisiae [Freist 1994]
- the enzyme represses the translation of its own mRNA by binding to an operator located upstream of the initiation codon thereby using the recognition mode of the tRNA anticodon loop to initiate binding; Escherichia coli [Torres-Larios 2002]
- the enzyme, mitochondrial ThrRS (ScmtThrRS), catalyzes the aminoacylation of tRNAThr1 and tRNAThr2, U33a and G36 of tRNAThr1 are critical nucleotides for aminoacylation by ScmtThrRS. tRNAThr1 stimulates pre-transfer editing in the presence of an editing domain; Saccharomyces cerevisiae, Saccharomyces cerevisiae ATCC 204508 / S288c [Zhou 2014]
- the interaction of ecRNAThr with the enzyme, interactions between the catalytically important loops and tRNA contribute to the change in dynamics of tRNA in free and bound states, respectively. Presence of bound Mg2+ ions around tRNA and dynamically slow bound water are other common features of the enzyme; Escherichia coli [Dutta 2018]
- 2-Chloroadenosine 5'-triphosphate + L-threonine + tRNAThr -> ?; Saccharomyces cerevisiae, Rattus norvegicus [Freist 1978, Dignam 1980]
- AMP + diphosphate + L-threonyl-tRNAThr <=> ATP + L-threonine + tRNAThr; Saccharomyces pastorianus [Yamada 1978]
- ATP + 3-hydroxynorvaline + tRNAThr -> AMP + diphosphate + 3-hydroxynorvalyl-tRNAThr (the specificity constant kcat/KM for beta-hydroxynorvaline is only 20-30fold less than that of cognate threonine, amino acid activation is the potential rate-limiting step of b3-hydroxynorvaline aminoacylation); Escherichia coli [Minajigi 2011]
- ATP + hydroxynorvaline + tRNAThr -> AMP + diphosphate + hydroxynorvalyl-tRNAThr (10-70% less active than with L-threonine); Escherichia coli [Sankaranarayanan 2000]
- ATP + L-isoleucine + tRNAIle -> AMP + diphosphate + L-isoleucyl-tRNAIle; Oryctolagus cuniculus [Nathanson 2000]
- ATP + L-serine + tRNASer -> AMP + diphosphate + L-seryl-tRNASer; Escherichia coli, Yersinia pestis, Burkholderia thailandensis, Homo sapiens [Teng 2013]
- ATP + L-serine + tRNAThr -> AMP + diphosphate + L-seryl-tRNAThr; Saccharolobus solfataricus [Korencic 2004]
- ATP + L-serine + tRNAThr -> AMP + diphosphate + L-seryl-tRNAThr (1000fold less active than with L-threonine); Escherichia coli [Sankaranarayanan 2000]
- ATP + L-serine + tRNAThr -> AMP + diphosphate + L-seryl-tRNAThr (very low activity with the wild-type enzyme); Escherichia coli [Dock-Bregeon 2000]
- ATP + L-serine + tRNAThr <=> AMP + diphosphate + L-seryl-tRNAThr (L-serine is a poor substrate for the wild-type enzyme); Methanocaldococcus jannaschii [Korencic 2004]
- ATP + L-serine + tRNAThr <=> AMP + diphosphate + L-seryl-tRNAThr (low activity); Escherichia coli [Dock-Bregeon 2004]
- ATP + L-threonine + tRNAThr -> AMP + diphosphate + L-threonyl-tRNAThr; Bos taurus, Rattus norvegicus, Saccharomyces cerevisiae, Aesculus hippocastanum, Saccharomyces pastorianus, Mus musculus, Thermus thermophilus, Escherichia coli, Homo sapiens, Oryctolagus cuniculus, Geobacillus stearothermophilus, Thermus thermophilus HB8 / ATCC 27634 / DSM 579, Escherichia coli overproducing, Cricetulus griseus, Saccharomyces cerevisiae D273-10B [Walker 1983, Arbeeny 1979, Freist 1978, Freist 1995, Ogata 1994, Zheltonosova 1994, Cura 1995, Freist 1994, Cruzen 1991, Garber 1990, Nameki 1995, Aoyama 1990, Holley 1961, Aoyama 1973, Paetz 1973, Hennecke 1977, Yamada 1978, Dignam 1980, Gerken 1984, Pape 1985, Fedorov 1987, Nathanson 2000, Torres-Larios 2002]
- ATP + L-threonine + tRNAThr -> AMP + diphosphate + L-threonyl-tRNAThr (Escherichia coli ectRNAThr); Escherichia coli [Dutta 2018]
- ATP + L-threonine + tRNAThr -> AMP + diphosphate + L-threonyl-tRNAThr (Escherichia coli threonine tRNA is not aminoacylated by the Haloferax volcanii enzyme. The Escherichia coli mutant tRNAThr having U73 is threonylated by the Haloferax volcanii enzyme. The discriminator base U73 of Haloferax volcanii tRNAThr is a strong determinant for the recognition by threonyl-tRNA synthetase); Haloferax volcanii [Ishikura 2000]
- ATP + L-threonine + tRNAThr -> AMP + diphosphate + L-threonyl-tRNAThr (MST1 can attach threonine to both tRNAThr1 and the regular tRNAThr2, but not to the wild-type tRNAHis. But a loss of the first nucleotide G-1 in tRNAHis converts it to a substrate for MST1); Saccharomyces cerevisiae [Su 2011]
- ATP + L-threonine + tRNAThr -> AMP + diphosphate + L-threonyl-tRNAThr (for cognate threonine, amino acid activation is likely to be the rate-limiting step. The inability of wild-type ThrRS to prevent utilization of beta-hydroxynorvaline as a substrate illustrates that the naturally occurring enzyme lacks the capability to effectively discriminate against nonproteogenic amino acids that are not encountered under normal physiological conditions); Escherichia coli [Minajigi 2011]
- ATP + L-threonine + tRNAThr -> AMP + diphosphate + L-threonyl-tRNAThr (secondary structure of the tRNAThr, enzyme utilizes substrates from archaeon with discriminator base U73 and Escherichia coli with discriminator base A73); Aeropyrum pernix [Nagaoka 2003]
- ATP + L-threonine + tRNAThr -> AMP + diphosphate + L-threonyl-tRNAThr (secondary structure of the tRNAThr, specific for archaeal tRNAThr with discriminator base U73, no activity with one of Escherichia coli with discriminator base A73); Haloferax volcanii [Nagaoka 2003]
- ATP + L-threonine + tRNAThr -> AMP + diphosphate + L-threonyl-tRNAThr (substrate binding induces conformational changes); Staphylococcus aureus [Torres-Larios 2003]
- ATP + L-threonine + tRNAThr -> AMP + diphosphate + L-threonyl-tRNAThr (tRNA aminoacylation); Escherichia coli [Caillet 2003]
- ATP + L-threonine + tRNAThr -> AMP + diphosphate + L-threonyl-tRNAThr (tRNAThr of Thermus thermophilus); Thermus thermophilus, Thermus thermophilus HB8 / ATCC 27634 / DSM 579 [Zheltonosova 1994]
- ATP + L-threonine + tRNAThr -> AMP + diphosphate + L-threonyl-tRNAThr (tRNAThr3 of Escherichia coli); Escherichia coli [Zheltonosova 1994]
- ATP + L-threonine + tRNAThr -> AMP + diphosphate + L-threonyl-tRNAThr (the enzyme from Aeropyrum pernix threonylated threonine tRNAs from Aeropyrum pernix, Haloferax volcanii and Escherichia coli); Aeropyrum pernix, Aeropyrum pernix DSM 11879 [Yokozawa 2001]
- ATP + L-threonine + tRNAThr -> AMP + diphosphate + L-threonyl-tRNAThr (the enzyme recognizes the first three base pairs of acceptor stem in addition to the second and the third letters of anticodon of tRNA(Thr). The discriminator base is not involved in recognition by the enzyme); Aeropyrum pernix, Aeropyrum pernix DSM 11879 [Nagaoka 2002]
- ATP + L-threonine + tRNAThr -> AMP + diphosphate + L-threonyl-tRNAThr (the enzyme threonylates not only archaeal (Aeropyrum pernix and Haloferax volcanii) threonine tRNAs but also Escherichia coli threonine tRNA); Aeropyrum pernix, Aeropyrum pernix DSM 11879 [Yokozawa 2001]

References:
[Walker 1983] Walker, E.J.; Treacy, G.B.; Jeffrey, P.D. Molecular weights of mitochondrial and cytoplasmic aminoacyl-tRNA synthetases of beef liver and their complexes (1983), Biochemistry, 22, 1934-1941.
[Arbeeny 1979] Arbeeny, C.M.; Briden, K.L.; Stirewalt, W.S. The activity and sedimentation properties of the aminoacyl-tRNA synthetases of rat skeletal muscle (1979), Biochim. Biophys. Acta, 564, 191-201.
[Freist 1978] Freist, W.; Sternbach, H.; von der Haar, F.; Cramer, F. Threonyl-tRNA, lysyl-tRNA and arginyl-tRNA synthetases from baker's yeast. Substrate specificity with regard to ATP analogues (1978), Eur. J. Biochem., 84, 499-502.
[Freist 1995] Freist, W.; Gauss, D.H. Threonyl-tRNA synthetase. (1995), Biol. Chem. Hoppe-Seyler, 376, 213-224.
[Ogata 1994] Ogata, K.; Kurahashi, A.; Nishiyama, C.; Terao, K. Presence and role of the 5SrRNA-L5 protein complex (5SRNP) in the threonyl- and histidyl-tRNA synthetase complex in rat liver cytosol (1994), Biochim. Biophys. Acta, 1218, 388-400.
[Zheltonosova 1994] Zheltonosova, J.; Melnikova, E.; Garber, M.; Reinbolt, J.; Kern, D.; Ehresmann, C.; Ehresmann, B. Threonyl-tRNA synthetase from Thermus thermophilus. Purification and some structural and kinetic properties (1994), Biochimie, 76, 71-77.
[Cura 1995] Cura, V.; Kern, D.; Mitschler, A.; Moras, D. Crystallization of threonyl-tRNA synthetase from Thermus thermophilus and preliminary crystallographic data (1995), FEBS Lett., 374, 110-112.
[Freist 1994] Freist, W.; Sternbach, H.; Cramer, F. Threonyl-tRNA synthetase from yeast. Discrimination of 19 amino acids in aminoacylation of tRNAThr-C-C-A and tRNAThr-C-C-A(2'NH2) (1994), Eur. J. Biochem., 220, 745-752.
[Cruzen 1991] Cruzen, M.E.; Arfin, S.M. Nucleotide and deduced amino acid sequence of human threonyl-tRNA synthetase reveals extensive homology to the Escherichia coli and yeast enzymes (1991), J. Biol. Chem., 266, 9919-9923.
[Garber 1990] Garber, M.B.; Yaremchuk, A.D.; Tukalo, M.A.; Egorova, S.P.; Fomenkova, N.P.; Nikonov, S.V. Crystals of threonyl-tRNA synthetase from Thermus thermophilus (1990), J. Mol. Biol., 214, 819-820.
[Nameki 1995] Nameki, N. Identity elements of tRNAThr towards Saccharomyces cerevisiae threonyl-tRNA synthetase (1995), Nucleic Acids Res., 23, 2831-2836.
[Aoyama 1990] Aoyama, H. Spermine stimulates the threonyl-tRNA formation in rat liver (1990), Chem. Biol. Interact., 74, 33-43.
[Holley 1961] Holley, R.W.; Brunngraber, E.F.; Saad, F.; Williams, H.H. Partial purification of the threonine- and tyrosine-activating enzymes from rat liver, and the effect of potassium ion on the activity of the tyrosine enzyme (1961), J. Biol. Chem., 236, 197-199.
[Aoyama 1973] Aoyama, H.; Chaimovich, H. Effect of spermine on the reaction catalyzed by threonyl-tRNA synthetase from rat liver (1973), Biochim. Biophys. Acta, 309, 502-507.
[Paetz 1973] Paetz, W.; Nass, G. Biochemical and immunological characterization of threonyl-tRNA synthetase of two borrelidin-resistant mutants of Escherichia coli K12 (1973), Eur. J. Biochem., 35, 331-337.
[Hennecke 1977] Hennecke, H.; B`ck, A.; Thomale, J.; Nass, G. Threonyl-transfer ribonucleic acid synthetase from Escherichia coli. Subunit structure and genetic analysis of the structural gene by means of a mutated enzyme and of a specialized transducing lambda bacteriophage (1977), J. Bacteriol., 131, 943-950.
[Yamada 1978] Yamada, H. Rapid purification of threonyl-tRNA synthetase from Saccharomyces carlsbergensis by affinity elution from phosphocellulose (1978), J. Biochem., 83, 1583-1589.
[Dignam 1980] Dignam, J.D.; Rhodes, D.G.; Deutscher, M.P. Purification and structural characterization of rat liver threonyl transfer ribonucleic acid synthetase (1980), Biochemistry, 19, 4978-4984.
[Gerken 1984] Gerken, S.C.; Arfin, S.M. Threonyl-tRNA synthetase from Chinese hamster ovary cells is phosphorylated on serine (1984), J. Biol. Chem., 259, 11160-11161.
[Pape 1985] Pape, L.K.; Tzagoloff, A. Cloning and characterization of the gene for the yeast cytoplasmic threonyl-tRNA synthetase (1985), Nucleic Acids Res., 13, 6171-6183.
[Fedorov 1987] Fedorov, A.N.; Ovchinnikov, L.P. Interaction of eukaryotic threonyl-tRNA synthetase with high-Mr RNAs and tRNAThr (1987), Eur. J. Biochem., 169, 185-191.
[Bovee 2003] Bovee, M.L.; Pierce, M.A.; Francklyn, C.S. Induced fit and kinetic mechanism of adenylation catalyzed by Escherichia coli threonyl-tRNA synthetase (2003), Biochemistry, 42, 15102-15113.
[Dock-Bregeon 2000] Dock-Bregeon, A.; Sankaranarayanan, R.; Romby, P.; Caillet, J.; Springer, M.; Rees, B.; Francklyn, C.S.; Ehresmann, C.; Moras, D. Transfer RNA-mediated editing in threonyl-tRNA synthetase. The class II solution to the double discrimination problem (2000), Cell, 103, 877-884.
[Sankaranarayanan 1999] Sankaranarayanan, R.; Dock-Bregeon, A.C.; Romby, P.; Caillet, J.; Springer, M.; Rees, B.; Ehresmann, C.; Ehresmann, B.; Moras, D. The structure of threonyl-tRNA synthetase-tRNA(Thr) complex enlightens its repressor activity and reveals an essential zinc ion in the active site (1999), Cell, 97, 371-381.
[Nathanson 2000] Nathanson, L.; Deutscher, M.P. Active aminoacyl-tRNA synthetases are present in nuclei as a high molecular weight multienzyme complex (2000), J. Biol. Chem., 275, 31559-31562.
[Torres-Larios 2003] Torres-Larios, A.; Sankaranarayanan, R.; Rees, B.; Dock-Bregeon, A.C.; Moras, D. Conformational movements and cooperativity upon amino acid, ATP and tRNA binding in threonyl-tRNA synthetase (2003), J. Mol. Biol., 331, 201-211.
[Caillet 2003] Caillet, J.; Nogueira, T.; Masquida, B.; Winter, F.; Graffe, M.; Dock-Bregeon, A.C.; Torres-Larios, A.; Sankaranarayanan, R.; Westhof, E.; Ehresmann, B.; Ehresmann, C.; Romby, P.; Springer, M. The modular structure of Escherichia coli threonyl-tRNA synthetase as both an enzyme and a regulator of gene expression (2003), Mol. Microbiol., 47, 961-974.
[Sankaranarayanan 2000] Sankaranarayanan, R.; Dock-Bregeon, A.C.; Rees, B.; Bovee, M.; Caillet, J.; Romby, P.; Francklyn, C.S.; Moras, D. Zinc ion mediated amino acid discrimination by threonyl-tRNA synthetase (2000), Nat. Struct. Biol., 7, 461-465.
[Torres-Larios 2002] Torres-Larios, A.; Dock-Bregeon, A.C.; Romby, P.; Rees, B.; Sankaranarayanan, R.; Caillet, J.; Springer, M.; Ehresmann, C.; Ehresmann, B.; Moras, D. Structural basis of translational control by Escherichia coli threonyl tRNA synthetase (2002), Nat. Struct. Biol., 9, 343-347.
[Nagaoka 2003] Nagaoka, Y.; Ishikura, K.; Kuno, A.; Hasegawa, T. Evolution and tRNA recognition of threonyl-tRNA synthetase from an extreme thermophilic archaeon, Aeropyrum pernix K1 (2003), Viva Orig., 31, 62-70.
[Dwivedi 2004] Dwivedi, S.; Kruparani, S.P.; Sankaranarayanan, R. Cloning, expression, purification, crystallization and preliminary X-ray crystallographic investigations of a unique editing domain from archaebacteria (2004), Acta Crystallogr. Sect. D, 60, 1662-1664.
[Ruan 2005] Ruan, B.; Bovee, M.L.; Sacher, M.; Stathopoulos, C.; Poralla, K.; Francklyn, C.S.; Soll, D. A unique hydrophobic cluster near the active site contributes to differences in borrelidin inhibition among threonyl-tRNA synthetases (2005), J. Biol. Chem., 280, 571-577.
[Dock-Bregeon 2004] Dock-Bregeon, A.C.; Rees, B.; Torres-Larios, A.; Bey, G.; Caillet, J.; Moras, D. Achieving error-free translation; the mechanism of proofreading of threonyl-tRNA synthetase at atomic resolution (2004), Mol. Cell, 16, 375-386.
[Korencic 2004] Korencic, D.; Ahel, I.; Schelert, J.; Sacher, M.; Ruan, B.; Stathopoulos, C.; Blum, P.; Ibba, M.; Soll, D. A freestanding proofreading domain is required for protein synthesis quality control in archaea (2004), Proc. Natl. Acad. Sci. USA, 101, 10260-10265.
[Rigden 2004] Rigden, D.J. Archaea recruited D-Tyr-tRNATyr deacylase for editing in Thr-tRNA synthetase (2004), RNA, 10, 1845-1851.
[Zurek 2004] Zurek, J.; Bowman, A.L.; Sokalski, W.A.; Mulholland, A.J. MM and QM/MM modeling of threonyl-tRNA synthetase: model testing and simulations (2004), Struct. Chem., 15, 405-414.
[Hussain 2006] Hussain, T.; Kruparani, S.P.; Pal, B.; Dock-Bregeon, A.C.; Dwivedi, S.; Shekar, M.R.; Sureshbabu, K.; Sankaranarayanan, R. Post-transfer editing mechanism of a D-aminoacyl-tRNA deacylase-like domain in threonyl-tRNA synthetase from archaea (2006), EMBO J., 25, 4152-4162.
[Caillet 2007] Caillet, J.; Graffe, M.; Eyermann, F.; Romby, P.; Springer, M. Mutations in residues involved in zinc binding in the catalytic site of Escherichia coli threonyl-tRNA synthetase confer a dominant lethal phenotype (2007), J. Bacteriol., 189, 6839-6848.
[Shimizu 2008] Shimizu, S.; Juan, E.C.; Miyashita, Y.I.; Sato, Y.; Hoque, M.M.; Suzuki, K.; Yogiashi, M.; Tsunoda, M.; Dock-Bregeon, A.C.; Moras, D.; Sekiguchi, T.; Takenaka, A. Crystallization and preliminary crystallographic studies of putative threonyl-tRNA synthetases from Aeropyrum pernix and Sulfolobus tokodaii (2008), Acta Crystallogr. Sect. F, 64, 903-910.
[Malde 2009] Malde, A.K.; Mark, A.E. Binding and enantiomeric selectivity of threonyl-tRNA synthetase (2009), J. Am. Chem. Soc., 131, 3848-3849.
[Shimizu 2009] Shimizu, S.; Juan, E.C.; Sato, Y.; Miyashita, Y.; Hoque, M.M.; Suzuki, K.; Sagara, T.; Tsunoda, M.; Sekiguchi, T.; Dock-Bregeon, A.C.; Moras, D.; Takenaka, A. Two complementary enzymes for threonylation of tRNA in crenarchaeota: crystal structure of Aeropyrum pernix threonyl-tRNA synthetase lacking a cis-editing domain (2009), J. Mol. Biol., 394, 286-296.
[Berglund 2009] Berglund, A.K.; Spanning, E.; Biverstahl, H.; Maddalo, G.; Tellgren-Roth, C.; Maeler, L.; Glaser, E. Dual targeting to mitochondria and chloroplasts: Characterization of Thr-tRNA synthetase targeting peptide (2009), Mol. Plant, 2, 1298-1309.
[Minajigi 2011] Minajigi, A.; Deng, B.; Francklyn, C.S. Fidelity escape by the unnatural amino acid beta-hydroxynorvaline: an efficient substrate for Escherichia coli threonyl-tRNA synthetase with toxic effects on growth (2011), Biochemistry, 50, 1101-1109.
[Minajigi 2010] Minajigi, A.; Francklyn, C.S. Aminoacyl transfer rate dictates choice of editing pathway in threonyl-tRNA synthetase (2010), J. Biol. Chem., 285, 23810-23817.
[Su 2011] Su, D.; Lieberman, A.; Lang, B.F.; Simonovic, M.; Soell, D.; Ling, J. An unusual tRNAThr derived from tRNAHis reassigns in yeast mitochondria the CUN codons to threonine (2011), Nucleic Acids Res., 39, 4866-4874.
[Ling 2010] Ling, J.; Soell, D. Severe oxidative stress induces protein mistranslation through impairment of an aminoacyl-tRNA synthetase editing site (2010), Proc. Natl. Acad. Sci. USA, 107, 4028-4033.
[Ahmad 2012] Ahmad, S.; Sravankumar, A.S.; Kruparani, S.P.; Sankaranarayanan, R. Cloning, expression, purification, crystallization and preliminary X-ray crystallographic analyses of threonyl-tRNA synthetase editing domain from Aeropyrum pernix (2012), Acta Crystallogr. Sect. F, 68, 1390-1393.
[Ling 2012a] Ling, J.; Peterson, K.M.; Simonovic, I.; Soell, D.; Simonovic, M. The mechanism of pre-transfer editing in yeast mitochondrial threonyl-tRNA synthetase (2012), J. Biol. Chem., 287, 28518-28525.
[Teng 2013] Teng, M.; Hilgers, M.T.; Cunningham, M.L.; Borchardt, A.; Locke, J.B.; Abraham, S.; Haley, G.; Kwan, B.P.; Hall, C.; Hough, G.W.; Shaw, K.J.; Finn, J. Identification of bacteria-selective threonyl-tRNA synthetase substrate inhibitors by structure-based design (2013), J. Med. Chem., 56, 1748-1760.
[Bushnell 2012] Bushnell, E.A.; Huang, W.; Llano, J.; Gauld, J.W. Molecular dynamics investigation into substrate binding and identity of the catalytic base in the mechanism of threonyl-tRNA synthetase (2012), J. Phys. Chem. B, 116, 5205-5212.
[Yokozawa 2001] Yokozawa, J.; Nagaoka, Y.; Umehara, T.; Iwaki, J.; Kawarabayasi, Y.; Koyama, Y.; Sako, Y.; Wakagi, T.; Kuno, A.; Hasegawa, T. Recognition of tRNA by aminoacyl-tRNA synthetase from hyperthermophilic archaea, Aeropyrum pernix K1 (2001), Nucleic Acids Res. Suppl., 2001, 117-118.
[Nagaoka 2002] Nagaoka, Y.; Yokozawa, J.; Umehara, T.; Iwaki, J.; Okamoto, K.; Kawarabayasi, Y.; Koyama, Y.; Sako, Y.; Wakagi, T.; Kuno, A., Hasegawa, T. Molecular recognition of threonine tRNA by threonyl-tRNA synthetase from an extreme thermophilic archaeon, Aeropyrum pernix K1 (2002), Nucleic Acids Res. Suppl., 2002, 81-82.
[Ishikura 2000] Ishikura, H.; Nagaoka, Y.; Yokozawa, J.; Umehara, T.; Kuno, A.; Hasegawa, T. Threonyl-tRNA synthetase of archaea: importance of the discriminator base in the aminoacylation of threonine tRNA (2000), Nucleic Acids Symp. Ser., 2000, 83-84.
[Ling 2012b] Ling, J.; Peterson, K.M.; Simonovic, I.; Cho, C.; Soell, D.; Simonovic, M. Yeast mitochondrial threonyl-tRNA synthetase recognizes tRNA isoacceptors by distinct mechanisms and promotes CUN codon reassignment (2012), Proc. Natl. Acad. Sci. USA, 109, 3281-3286.
[Wei 2017] Wei, W.; Gauld, J.; Monard, G. Pretransfer editing in threonyl-tRNA synthetase roles of differential solvent accessibility and intermediate stabilization (2017), ACS Catal., 7, 3102-3112 .
[Li 2014] Li, M.; Zhang, J.; Liu, C.; Fang, B.; Wang, X.; Xiang, W. Identification of borrelidin binding site on threonyl-tRNA synthetase (2014), Biochem. Biophys. Res. Commun., 451, 485-490 .
[Cao 2016] Cao, Z.; Wang, H.; Mao, X.; Luo, L. Noncanonical function of threonyl-tRNA synthetase regulates vascular development in zebrafish (2016), Biochem. Biophys. Res. Commun., 473, 67-72 .
[Wellman 2014] Wellman, T.L.; Eckenstein, M.; Wong, C.; Rincon, M.; Ashikaga, T.; Mount, S.L.; Francklyn, C.S.; Lounsbury, K.M. Threonyl-tRNA synthetase overexpression correlates with angiogenic markers and progression of human ovarian cancer (2014), BMC Cancer, 14, 620 .
[Ye 2015] Ye, W.; Spanning, E.; Glaser, E.; Maeler, L. Interaction of the dual targeting peptide of Thr-tRNA synthetase with the chloroplastic receptor Toc34 in Arabidopsis thaliana (2015), FEBS open bio, 5, 405-412 .
[Li 2016] Li, M.; Wen, F.; Zhao, S.; Wang, P.; Li, S.; Zhang, Y.; Zheng, N.; Wang, J. Exploring the molecular basis for binding of inhibitors by threonyl-tRNA synthetase from Brucella abortus A virtual screening study (2016), Int. J. Mol. Sci., 17, E1078 .
[Zhou 2016] Zhou, X.L.; Chen, Y.; Fang, Z.P.; Ruan, Z.R.; Wang, Y.; Liu, R.J.; Xue, M.Q.; Wang, E.D. Translational quality control by bacterial threonyl-tRNA synthetases (2016), J. Biol. Chem., 291, 21208-21221 .
[Dutta 2018] Dutta, S.; Nandi, N. Classical molecular dynamics simulation of seryl tRNA synthetase and threonyl tRNA synthetase bound with tRNA and aminoacyl adenylate (2018), J. Biomol. Struct. Dyn., 2018, 1-23 .
[Zhou 2014] Zhou, X.L.; Ruan, Z.R.; Wang, M.; Fang, Z.P.; Wang, Y.; Chen, Y.; Liu, R.J.; Eriani, G.; Wang, E.D. A minimalist mitochondrial threonyl-tRNA synthetase exhibits tRNA-isoacceptor specificity during proofreading (2014), Nucleic Acids Res., 42, 13873-13886 .
[Wu 2014] Wu, J.; Fan, Y.; Ling, J. Mechanism of oxidant-induced mistranslation by threonyl-tRNA synthetase (2014), Nucleic Acids Res., 42, 6523-6531 .
[Zhang 2017] Zhang, Y.Y.; Hao, Y.Y.; Wang, Y.H.; Wang, C.M.; Wang, Y.L.; Long, W.H.; Wang, D.; Liu, X.; Jiang, L.; Wan, J.M. Lethal albinic seedling, encoding a threonyl-tRNA synthetase, is involved in development of plastid protein synthesis system in rice (2017), Plant Cell Rep., 36, 1053-1064 .
[Ahmad 2015] Ahmad, S.; Muthukumar, S.; Kuncha, S.K.; Routh, S.B.; Yerabham, A.S.; Hussain, T.; Kamarthapu, V.; Kruparani, S.P.; Sankaranarayanan, R. Specificity and catalysis hardwired at the RNA-protein interface in a translational proofreading enzyme (2015), Nat. Commun., 6, 7552 .
[Lin 2021] Lin, D.; Zhou, W.; Wang, Y.; Sun, J.; Pan, X.; Dong, Y. Rice TSV2 encoding threonyl-tRNA synthetase is needed for early chloroplast development and seedling growth under cold stress (2021), G3 (Bethesda), 11, jkab196.